Organism: Homo sapiens

Receptors in cell-cell communication lists:
1. CNTN3 (Contactin-3): listed by Cellinker (via LIANA), ConnectomeDB2025; PMID 34958801
2. CNTN4 (Contactin-4): listed by ConnectomeDB2025; PMID 34958801
3. CNTN5 (Contactin-5): listed by ConnectomeDB2025; PMID 34958801

Ligand: APLP1
Protein name: Amyloid beta precursor like protein 1